2-n-Propyl-4-oxopentanoic acid
KEGG compound C16655
Also called: 4-Oxovalproic acid; 4-Keto-VPA

[Properties]
- Formula: C8H14O3
- Exact mass: 158.0943
- Mol weight: 158.19

[Reactions]
- 4-Hydroxyvalproic acid <=> 2-n-Propyl-4-oxopentanoic acid (R08330)
- 2-n-Propyl-4-oxopentanoic acid <=> 2-Propylsuccinic acid (R08333)

[Pathways]
- Drug metabolism - cytochrome P450 (map00982)

[Classification]
- Lipids > FA  Fatty acyls > FA01 Fatty Acids and Conjugates > FA0102 Branched fatty acids

[Cross-references]
- PubChem: 51090979
- ChEBI: 80641
- J-GLOBAL: J601.804A
